MNXR174070: glycoprotein-N-acetylgalactosamine 3-beta-galactosyltransferase

Reaction: UDP (MNXM1102128) + BETA-D-GALACTOSYL-ETCETERA-GALACTOSAMINY (MNXM491874) = UDP-alpha-D-galactose (MNXM1104754) + CPD-8573 (MNXM507069)
Not balanced or not checked.
Compounds:
- UDP (MNXM1102128; chebi:58223), C9H11N2O12P2, charge -3, SMILES O=C1C=CN([C@@H]2O[C@H](COP(=O)([O-])OP(=O)([O-])[O-])[C@@H](O)[C@H]2O)C(=O)N1
- BETA-D-GALACTOSYL-ETCETERA-GALACTOSAMINY (MNXM491874; seedM:cpd22425), C14H24NO11*, charge 0, SMILES [*]O[C@H]1O[C@H](CO)[C@H](O)[C@H](O[C@@H]2O[C@H](CO)[C@H](O)[C@H](O)[C@H]2O)[C@H]1NC(C)=O
- UDP-alpha-D-galactose (MNXM1104754; chebi:66914), C15H22N2O17P2, charge -2, SMILES O=C1C=CN([C@@H]2O[C@H](COP(=O)([O-])OP(=O)([O-])O[C@H]3O[C@H](CO)[C@H](O)[C@H](O)[C@H]3O)[C@@H](O)[C@H]2O)C(=O)N1
- CPD-8573 (MNXM507069; seedM:cpd25348), C8H14NO6*, charge 0, SMILES [*]OC1O[C@H](CO)[C@H](O)[C@H](O)C1NC(C)=O
EC numbers: 2.4.1.122 (N-acetylgalactosaminide beta-1,3-galactosyltransferase)

The same reaction in each source database:
- ModelSEED rxn17506 (glycoprotein-N-acetylgalactosamine 3-beta-galactosyltransferase; 2.4.1.122-RXN.c; UDP-galactose:glycoprotein-N-acetyl-D-galactosamine 3-beta-D-galactosyltransferase; uridine diphosphogalactose-mucin beta-(1->3)-galactosyltransferase): UDP-galactose + CPD-8573 = UDP + BETA-D-GALACTOSYL-ETCETERA-GALACTOSAMINY
